Organism: Deinococcus-Thermus
Source: RegPrecise 3
Regulator type: Transcription factor
Regulation mode: repressor
Genomes: Deinococcus radiodurans R1 (17 genes); Deinococcus geothermalis DSM 11300 (14 genes); Deinococcus deserti VCD115 (14 genes)
Most common sites: CTAACGGGCGTTTGTTAG, CTAACGCTCGTTAGCTAG, CTCACAAACGTTCGTTAG, CGAACGCTCGTTCGGTTC, CTAACGCTCGTTAGTCTC, CAAACGGGCGTTAGGTTG

Regulated gene orthologs, most conserved first:
- bkdA1 (Branched-chain alpha-keto acid dehydrogenase, E1 component, alpha subunit (EC 1.2.4.4)): 3 of 3 genomes (DR0029, Dgeo_2338, Deide_23440)
- bkdA2 (Branched-chain alpha-keto acid dehydrogenase, E1 component, beta subunit (EC 1.2.4.4)): 3 of 3 genomes (DR0030, Dgeo_2339, Deide_23450)
- DR0031 (hypothetical protein): 3 of 3 genomes (DR0031, Dgeo_2340, Deide_23460)
- bkdB (Dihydrolipoamide acyltransferase component of branched-chain alpha-keto acid dehydrogenase complex (EC 2.3.1.168)): 3 of 3 genomes (DR0032, Dgeo_2341, Deide_23470)
- pccB (Propionyl-CoA carboxylase (EC 6.4.1.3)): 3 of 3 genomes (DR1542, Dgeo_0811, Deide_14880)
- bcd (Butyryl-CoA dehydrogenase (EC 1.3.8.1)): 3 of 3 genomes (DR1544, Dgeo_0812, Deide_14890)
- accB (Biotin carboxyl carrier protein of acetyl-CoA carboxylase): 3 of 3 genomes (DR0118, Dgeo_0467, Deide_03290)
- accC (Biotin carboxylase of acetyl-CoA carboxylase (EC 6.3.4.14)): 3 of 3 genomes (DR0117, Dgeo_0466, Deide_03280)
- paaR (Transcriptional regulator of phenylacetic acid degradation, TetR family): 3 of 3 genomes (DR2376, Dgeo_0117, Deide_02390)
- hmgcL (Hydroxymethylglutaryl-CoA lyase (EC 4.1.3.4)): 3 of 3 genomes (DR1240, Dgeo_1253, Deide_10010)
- maoC (enoyl-CoA hydratase-like enzyme): 3 of 3 genomes (DR1239, Dgeo_1254, Deide_10000)
- mcm (Methylmalonyl-CoA mutase (EC 5.4.99.2)): 3 of 3 genomes (DR1189, Dgeo_0862, Deide_11350)
- bcd2 (Butyryl-CoA dehydrogenase (EC 1.3.99.2)): 3 of 3 genomes (DR1255, Dgeo_1179, Deide_10580)
- mcm2 (Methylmalonyl-CoA mutase (EC 5.4.99.2)): 2 of 3 genomes (DR1084, Dgeo_1320)
- phbA (Acetyl-CoA acetyltransferase (EC 2.3.1.9)): 2 of 3 genomes (DR1072, Deide_01560)
- DR1543 (hypothetical protein): 1 of 3 genomes (DR1543)
- acsA (Acetyl-coenzyme A synthetase (EC 6.2.1.1)): 1 of 3 genomes (DR0460)

Regulog: PaaR2 - Deinococcus-Thermus
Biological process: Phenylacetic acid degradation
Effector: Phenylacetyl-CoA
Regulator family: TetR
